QPCT (Homo sapiens): relations recorded in HumanCyc
The pairs below are inferred automatically from reactions and complexes. Any citations are for those, not for the pair itself.

QPCT catalyses a step that precedes the step catalysed by CPS1 [PMID 6249820, 7248316, 12196024]; GLUL [PMID 8551033, 9359847, 12196024]; GMPR [PMID 12196024]; GMPR2 [PMID 12196024]; GNPDA1 [PMID 12196024]; GNPDA2 [PMID 12196024].
QPCT controls production of ammonium [PMID 12196024].